Tyrosine
Homo sapiens, Comparative Toxicogenomics Database, MeSH D014443

Interactions in context:
- APP protein mutant form results in decreased abundance of Tyrosine (PMID 39172838)
- PF-06840003 inhibits the reaction [APP protein mutant form results in decreased abundance of Tyrosine] (PMID 39172838)

Effects on cell and tissue processes:
- [[Adenosine Triphosphate co-treated with lipopolysaccharide, Escherichia coli O111 B4] affects amino acid metabolic process] which results in increased abundance of Tyrosine, in THP-1 Cells (PMID 37001609)
- [[Adenosine Triphosphate co-treated with lipopolysaccharide, Escherichia coli O111 B4 co-treated with hydroxysafflor yellow A] affects amino acid metabolic process] which results in increased abundance of Tyrosine, in THP-1 Cells (PMID 37001609)
- [bisphenol AF affects amino acid metabolic process] which results in increased abundance of Tyrosine, in Hep G2 Cells (PMID 37094511)
- [[Cadmium Chloride results in increased abundance of Cadmium] which affects amino acid metabolic process] which results in decreased abundance of Tyrosine, in Adipocytes, Cells, Cultured (PMID 35301059)
- [[Melatonin co-treated with ortho-topolin riboside] affects amino acid metabolic process] which results in decreased abundance of Tyrosine, in A549 Cells (PMID 38325522)
- [[Melatonin co-treated with ortho-topolin riboside] affects amino acid metabolic process] which results in decreased abundance of Tyrosine, in Lung, Cell Line, Tumor (PMID 38325522)
- [Methotrexate affects amino acid metabolic process] which results in increased abundance of Tyrosine, in Lymphocytes, Cell Line, Tumor (PMID 36531023)
- [mono-(2-ethylhexyl)phthalate affects amino acid metabolic process] which results in decreased abundance of Tyrosine, in Adipocytes (PMID 22017230)
- [ortho-topolin riboside affects amino acid metabolic process] which results in decreased abundance of Tyrosine, in Lung, Cell Line, Tumor (PMID 38325522)
- [ortho-topolin riboside affects amino acid metabolic process] which results in increased abundance of Tyrosine, in A549 Cells (PMID 38325522)
- [perfluorooctanoic acid affects neurotransmitter metabolic process] which results in decreased abundance of Tyrosine, in Neurons, Cell Line, Tumor (PMID 34029635)
- [[Omeprazole results in increased susceptibility to Cisplatin] which affects tyrosine metabolic process] which affects the abundance of Tyrosine, in A549 Cells (PMID 35447140)
